Cell cycle kinase complex CDK4

Organism: Homo sapiens

Subunits:
G1/S-specific cyclin-D1 (CCND1, UniProt P24385). Regulatory component of the cyclin D1-CDK4 (DC) complex that phosphorylates and inhibits members of the retinoblastoma (RB) protein family including RB1 and regulates the cell-cycle during G(1)/S transition. Phosphorylation of RB1 allows dissociation of the transcription factor E2F from the RB/E2F complex and the subsequent transcription of E2F target genes which are responsible for the progression through the G(1) phase. Hypophosphorylates RB1 in early G(1) phase. Cyclin D-CDK4 complexes are major integrators of various mitogenenic and antimitogenic signals. Also substrate for SMAD3, phosphorylating SMAD3 in a cell-cycle-dependent manner and repressing its transcriptional activity. Component of the ternary complex, cyclin D1/CDK4/CDKN1B, required for nuclear translocation and activity of the cyclin D-CDK4 complex. Exhibits transcriptional corepressor activity with INSM1 on the NEUROD1 and INS promoters in a cell cycle-independent manner.
Cyclin-dependent kinase 4 (CDK4, UniProt P11802), EC 2.7.11.22. Ser/Thr-kinase component of cyclin D-CDK4 (DC) complexes that phosphorylate and inhibit members of the retinoblastoma (RB) protein family including RB1 and regulate the cell-cycle during G(1)/S transition. Phosphorylation of RB1 allows dissociation of the transcription factor E2F from the RB/E2F complexes and the subsequent transcription of E2F target genes which are responsible for the progression through the G(1) phase. Hypophosphorylates RB1 in early G(1) phase. Cyclin D-CDK4 complexes are major integrators of various mitogenenic and antimitogenic signals. Also phosphorylates SMAD3 in a cell-cycle-dependent manner and represses its transcriptional activity. Component of the ternary complex, cyclin D/CDK4/CDKN1B, required for nuclear translocation and activity of the cyclin D-CDK4 complex.
Cyclin-dependent kinase inhibitor 1 (CDKN1A, UniProt P38936). May be involved in p53/TP53 mediated inhibition of cellular proliferation in response to DNA damage. Binds to and inhibits cyclin-dependent kinase activity, preventing phosphorylation of critical cyclin-dependent kinase substrates and blocking cell cycle progression. Functions in the nuclear localization and assembly of cyclin D-CDK4 complex and promotes its kinase activity towards RB1. At higher stoichiometric ratios, inhibits the kinase activity of the cyclin D-CDK4 complex. Inhibits DNA synthesis by DNA polymerase delta by competing with POLD3 for PCNA binding (PubMed:11595739).
Proliferating cell nuclear antigen (PCNA, UniProt P12004)